Equation: a 2-hydroxy-3-methyl fatty acyl-CoA = a 2-methyl-branched fatty aldehyde + formyl-CoA
Participants:
- a 2-hydroxy-3-methyl fatty acyl-CoA [2-hydroxy-3-methylacyl-CoA(4−)]: CHEBI:58783; formula C25H37N7O18P3SR, charge -4; SMILES [1*]C(C)C(O)C(=O)SCCNC(=O)CCNC(=O)[C@H](O)C(C)(C)COP(=O)([O-])OP(=O)([O-])OC[C@H]1O[C@@H](n2cnc3c(N)ncnc32)[C@H](O)[C@@H]1OP(=O)([O-])[O-]
- a 2-methyl-branched fatty aldehyde [2-methyl-branched fatty aldehyde]: CHEBI:49188; formula C3H5OR, charge 0; SMILES *C(C)C=O
- formyl-CoA [formyl-CoA(4−)]: CHEBI:57376; formula C22H32N7O17P3S, charge -4; SMILES CC(C)(COP(=O)([O-])OP(=O)([O-])OC[C@H]1O[C@@H](n2cnc3c(N)ncnc32)[C@H](O)[C@@H]1OP(=O)([O-])[O-])[C@@H](O)C(=O)NCCC(=O)NCCSC=O
Reaction SMILES (left to right): [1*]C(C)C(O)C(=O)SCCNC(=O)CCNC(=O)[C@H](O)C(C)(C)COP(=O)([O-])OP(=O)([O-])OC[C@H]1O[C@@H](N2C=NC3=C2N=CN=C3N)[C@H](O)[C@@H]1OP(=O)([O-])[O-]>>*C(C)C([H])=O.[H]C(=O)SCCNC(=O)CCNC(=O)[C@H](O)C(C)(C)COP(=O)([O-])OP(=O)([O-])OC[C@H]1O[C@@H](N2C=NC3=C2N=CN=C3N)[C@H](O)[C@@H]1OP(=O)([O-])[O-]
Status: approved, chemically balanced.
General form of 2 reaction(s):
- 2-hydroxyphytanoyl-CoA = 2,6,10,14-tetramethylpentadecanal + formyl-CoA (RHEA:25355)
- 2-hydroxy-3-methylhexadecanoyl-CoA = 2-methylpentadecanal + formyl-CoA (RHEA:25379)

Enzymes curated in Swiss-Prot (8 proteins, 8 organisms):
- Homo sapiens (Human): HACL1 (Q9UJ83; physiological direction left-to-right; experimental; PMID:10468558, PMID:21708296)
- Rattus norvegicus (Rat): Hacl1 (Q8CHM7; physiological direction left-to-right; experimental; PMID:10468558)
- Arabidopsis thaliana (Mouse-ear cress): HACL (Q9LF46; physiological direction left-to-right; by similarity)
- Dictyostelium discoideum (Social amoeba): hacl1 (Q54DA9; physiological direction left-to-right; by similarity)
- Mus musculus (Mouse): Hacl1 (Q9QXE0; physiological direction left-to-right; by similarity)
- Oryza sativa subsp. japonica (Rice): Os01g0505400 (Q0JMH0; physiological direction left-to-right; by similarity)
- Saccharomyces cerevisiae (strain ATCC 204508 / S288c) (Baker's yeast): PXP1 (P39994; physiological direction left-to-right; by similarity)
- Schizosaccharomyces pombe (strain 972 / ATCC 24843) (Fission yeast): hac1 (Q9Y7M1; physiological direction left-to-right; by similarity)

Literature: PMID:10468558, PMID:17956236, PMID:15644336

Enzyme classification: EC 4.1.2.63, 2-hydroxyacyl-CoA lyase
Gene Ontology function: GO:0106359 2-hydroxyacyl-CoA lyase activity
Cross-references: MetaCyc RXN66-471; KEGG R12799
Rhea entry RHEA:25375.
